One subsystem of Ankrah2021 - Genome scale metabolic model of Drosophila gut microbe Acetobacter fabarum (BioModels MODEL2002040002), a genome-scale metabolic model of Acetobacter fabarum: 1 reaction and 1 gene.

reaction | equation | compartment | EC | gene rule | PMID
Glycine hydroxymethyltransferase, reversible | L-Serine + 5,6,7,8-Tetrahydrofolate ⇌ Glycine + H2O + 5,10-Methylenetetrahydrofolate | cytoplasm | 2.1.2.1 | HK20_12545 | -

Subsystem: Glycine biosynthesis